Putrescine degradation in Arabidopsis thaliana (Mouse-ear cress)

Class: Amine and polyamine degradation

Member: Amine oxidase [copper-containing] alpha 2, peroxisomal, gene CuAOalpha2 (At1g31690), UniProt F4IAX0, EC 1.4.3.21
  a primary methyl amine + O2 + H2O => an aldehyde + H2O2 + NH4(+) [RHEA:16153] PMID:28383668
  Cofactors: Mn(2+), Cu cation, Zn(2+), L-topaquinone residue
  Location: Peroxisome
  Function: Copper amine oxidase that can use putrescine and spermidine as substrates (PubMed:28383668). Involved in putrescine catabolism in peroxisomes in response to salt stress (PubMed:28383668). Regulates arginine-dependent nitric oxide (NO) production, a key signaling molecule regulating a wide range of physiological processes including responses to salt stress, by influencing arginine bioavailability (PubMed:28383668). Modulates primary root growth (PubMed:28383668).
  Evidence for the pathway: experimental (PMID:28383668)
Member: Amine oxidase [copper-containing] alpha 3, peroxisomal, gene CuAOalpha3 (At1g31710), UniProt F4IAX1, EC 1.4.3.21
  a primary methyl amine + O2 + H2O => an aldehyde + H2O2 + NH4(+) [RHEA:16153] PMID:23915037
  Cofactors: L-topaquinone residue, Cu cation, Mn(2+)
  Location: Peroxisome
  Function: Copper amine oxidase that can use putrescine and spermidine as substrates (PubMed:23915037). Involved in putrescine catabolism in peroxisomes (PubMed:23915037).
  Evidence for the pathway: experimental (PMID:23915037)
Member: Amine oxidase [copper-containing] gamma 1, gene CuAOgamma1 (At1g62810), UniProt Q8H1H9, EC 1.4.3.21
  a primary methyl amine + O2 + H2O => an aldehyde + H2O2 + NH4(+) [RHEA:16153] PMID:23915037
  Cofactors: Cu cation, Zn(2+), L-topaquinone residue, Mn(2+)
  Location: Secreted, extracellular space, apoplast
  Function: Copper amine oxidase that can use putrescine and spermidine as substrates (PubMed:23915037). Required for abscisic acid- (ABA) and polyamine- (PA) and H(2)O(2)-dependent induced nitric oxide (NO) biosynthesis (PubMed:21471330). Involved in ABA signal transduction and in responses to osmotic stress (PubMed:21471330).
  Evidence for the pathway: experimental (PMID:23915037)
Member: Amine oxidase [copper-containing] gamma 2, gene CuAOgamma2 (At3g43670), UniProt Q9M2B9, EC 1.4.3.21
  a primary methyl amine + O2 + H2O => an aldehyde + H2O2 + NH4(+) [RHEA:16153]
  Cofactors: Cu cation, Zn(2+), L-topaquinone residue, Mn(2+)
  Location: Secreted, extracellular space, apoplast
  Function: Copper amine oxidase that can use putrescine and spermidine as substrates.
  Evidence for the pathway: by similarity
Member: Amine oxidase [copper-containing] zeta, peroxisomal, gene CuAOzeta (At2g42490), UniProt Q8L866, EC 1.4.3.21
  a primary methyl amine + O2 + H2O => an aldehyde + H2O2 + NH4(+) [RHEA:16153] PMID:23915037, PMID:24287136
  Cofactors: Mn(2+), Cu cation, Zn(2+), L-topaquinone residue
  Location: Peroxisome
  Function: Involved in putrescine catabolism in peroxisomes (PubMed:24287136). Copper amine oxidase that can use putrescine and spermidine as substrates (PubMed:23915037).
  Evidence for the pathway: experimental (PMID:23915037, PMID:24287136)
